Pathway: L-isoleucine biosynthesis
Organism: Vibrio cholerae serotype O1 (strain ATCC 39315 / El Tor Inaba N16961)

Class: Amino-acid biosynthesis

Sub-pathway: L-isoleucine from 2-oxobutanoate
Step 2 of 4: Ketol-acid reductoisomerase (NADP(+)), gene ilvC (VC_0162), UniProt Q9KVI4, EC 1.1.1.86
  (2R)-2,3-dihydroxy-3-methylbutanoate + NADP(+) = (2S)-2-acetolactate + NADPH + H(+) [RHEA:22068]
  (2R,3R)-2,3-dihydroxy-3-methylpentanoate + NADP(+) = (S)-2-ethyl-2-hydroxy-3-oxobutanoate + NADPH + H(+) [RHEA:13493]
  Cofactors: Mg(2+)
  Evidence for the pathway: by sequence model
Step 3 of 4: Dihydroxy-acid dehydratase, gene ilvD (VC_0028), UniProt Q9KVW0, EC 4.2.1.9
  (2R)-2,3-dihydroxy-3-methylbutanoate => 3-methyl-2-oxobutanoate + H2O [RHEA:24809]
  (2R,3R)-2,3-dihydroxy-3-methylpentanoate => (S)-3-methyl-2-oxopentanoate + H2O [RHEA:27694]
  Cofactors: [2Fe-2S] cluster, Mg(2+)
  Function: Functions in the biosynthesis of branched-chain amino acids. Catalyzes the dehydration of (2R,3R)-2,3-dihydroxy-3-methylpentanoate (2,3-dihydroxy-3-methylvalerate) into 2-oxo-3-methylpentanoate (2-oxo-3-methylvalerate) and of (2R)-2,3-dihydroxy-3-methylbutanoate (2,3-dihydroxyisovalerate) into 2-oxo-3-methylbutanoate (2-oxoisovalerate), the penultimate precursor to L-isoleucine and L-valine, respectively.
  Evidence for the pathway: by sequence model
